Kinetic measurements of one enzymatic reaction
Blautia hydrogenotrophica: hydroxypyruvate reductase (EC 1.1.1.81), hpr (C0CMQ8). Source: Functional assignment of multiple catabolic pathways for D-apiose (PMID 29867142).
  - reverse direction; rate law Michaelis-Menten; recombinant; 25 °C; kcat/Km(3-Hydroxypyruvate) 4.2e+05 M^-1 s^-1, concentration(NADH) 0.00016 M, Km(3-Hydroxypyruvate) 0.00014 ± 2e-05 M, concentration(unknown compound) 3.65e-08 M, kcat 61 ± 2 s^-1
Bos taurus: hydroxypyruvate reductase (EC 1.1.1.81).
  - reverse direction; rate law Michaelis-Menten; pH 7, 25 °C; Km(Glycerate) 0.0014 M, concentration(NAD+) 0.0001 M, concentration(Glycerate) 0 to 0.01 M
Bos taurus: hydroxypyruvate reductase (EC 1.1.1.81). Source: Purification and properties of beef liver D-glycerate dehydrogenase (PMID 4146372).
  - forward direction; tissue liver; rate law Michaelis-Menten; pH 7, 25 °C; concentration(NADH) 0.0001 M, Km(3-Hydroxypyruvate) 4e-06 M, concentration(3-Hydroxypyruvate) 8e-06 to 2e-05 M
  - forward direction; tissue liver; rate law Substrate inhibition; pH 7, 25 °C; Ki(3-Hydroxypyruvate) 8e-05 M, concentration(NADH) 0.0001 M, concentration(3-Hydroxypyruvate) 8e-06 to 0.001 M
  - reverse direction; tissue liver; rate law Michaelis-Menten; pH 7, 25 °C; concentration(NAD+) 0 to 0.0001 M, Km(NAD+) 7.7e-05 M, concentration(Glycerate) 0.005 M
  - forward direction; tissue liver; rate law Michaelis-Menten; pH 7, 25 °C; Km(NADH) 1.8e-05 M, concentration(3-Hydroxypyruvate) 5e-05 M, concentration(NADH) 0 to 0.0001 M
Enterococcus faecalis: Acting on the CH-OH group of donors (EC 1.1). Source: Two forms of NAD-dependent D-mandelate dehydrogenase in Enterococcus faecalis IAM 10071 (PMID 11823242).
  - forward direction
Homo sapiens: L-lactate dehydrogenase (EC 1.1.1.27).
  - forward direction; rate law Michaelis-Menten; pH 7.5, 25 °C; concentration(unknown compound) 4e-09 to 1e-08 M, kcat 333.3 s^-1, kcat/Km(3-Hydroxypyruvate) 2.333e+05 M^-1 s^-1, concentration(3-Hydroxypyruvate) 0.01 M, concentration(NADH) 0.001 M, Km(3-Hydroxypyruvate) 0.0014 M
  - forward direction; rate law Michaelis-Menten; pH 7.5, 25 °C; concentration(unknown compound) 4e-09 to 1e-08 M, concentration(NADH) 0.001 M, concentration(3-Hydroxypyruvate) 0.01 M, kcat 266.7 s^-1, kcat/Km(3-Hydroxypyruvate) 8.5e+05 M^-1 s^-1, Km(3-Hydroxypyruvate) 0.00032 M
Hyphomicrobium methylovorum: hydroxypyruvate reductase (EC 1.1.1.81), Q59463. Source: Purification and characterization of hydroxypyruvate reductase from a serine-producing methylotroph, Hyphomicrobium methylovorum GM2 (PMID 2114287).
  - forward direction; rate law Michaelis-Menten; pH 7, 30 °C; concentration(3-Hydroxypyruvate) 0 to 0.00067 M, Km(3-Hydroxypyruvate) 0.000175 M, concentration(unknown compound) 8.333e-06 M s^-1, concentration(NADH) 0.00013 M
  - forward direction; rate law Michaelis-Menten; pH 7, 30 °C; concentration(unknown compound) 8.333e-06 M s^-1, Km(NADH) 5.5e-05 M, concentration(3-Hydroxypyruvate) 1e-05 M, concentration(NADH) 0 to 0.00013 M
  - forward direction; inhibited by Dihydroxyfumarate; rate law Noncompetitive inhibition; pH 7, 30 °C; Ki(Dihydroxyfumarate) 2.2e-05 M, concentration(Dihydroxyfumarate) 0 to 0.001 M, concentration(3-Hydroxypyruvate) 0.00067 M, concentration(NADH) 0.00013 M, concentration(unknown compound) 8.333e-06 M s^-1
Lactobacillus pentosus: D-lactate dehydrogenase (EC 1.1.1.28), P26298. Source: D-lactate dehydrogenase is a member of the D-isomer-specific 2-hydroxyacid dehydrogenase family. Cloning, sequencing, and expression in Escherichia coli of the D-lactate dehydrogenase gene of Lactobacillus plantarum (PMID 1840590).
  - forward direction; recombinant; pH 7, 30 °C; Km(3-Hydroxypyruvate) 0.0029 M, Vmax 0.01408 mol s^-1 g^-1, concentration(NADH) 0.00012 M
Lactobacillus plantarum: D-lactate dehydrogenase (EC 1.1.1.28).
  - forward direction; rate law Michaelis-Menten; recombinant; pH 6, 30 °C; kcat 5000 s^-1, concentration(NADH) 0.0001 M, Km(3-Hydroxypyruvate) 0.0025 M, kcat/Km(3-Hydroxypyruvate) 2e+06 M^-1 s^-1
Plasmodium falciparum: L-lactate dehydrogenase (EC 1.1.1.27).
  - forward direction; rate law Michaelis-Menten; recombinant; pH 7.5, 25 °C; kcat 45 s^-1, concentration(NADH) 0.001 M, concentration(unknown compound) 4e-09 to 1e-08 M, concentration(3-Hydroxypyruvate) 0.01 M, kcat/Km(3-Hydroxypyruvate) 1.55e+05 M^-1 s^-1, Km(3-Hydroxypyruvate) 0.00029 M
Pseudomonas aeruginosa: L-serine 3-dehydrogenase (NAD+) (EC 1.1.1.387).
  - reverse direction; rate law Michaelis-Menten; recombinant; pH 11, 37 °C; kcat/Km(Glycerate) 300 M^-1 s^-1, concentration(NAD+) 0.005 M, concentration(Glycerate) 2.5e-05 to 0.05 M, concentration(unknown compound) 0.001 to 0.01 mg/ml, Vmax 0.0001733 ± 1.667e-06 mol s^-1 g^-1, kcat 5.8 ± 0.1 s^-1, Km(Glycerate) 0.0198 ± 0.0004 M
Spinacia oleracea: glycerate dehydrogenase (EC 1.1.1.29). Source: Identification of hydroxypyruvate and glyoxylate reductases in maize leaves (PMID 16667010).
  - forward direction; tissue leaf; rate law Substrate inhibition; pH 6.5, 22 °C; Vmax 0.003 katal g^-1, concentration(NADH) 0.0002 M, Km(3-Hydroxypyruvate) 9e-05 M, Ki(3-Hydroxypyruvate) 0.012 M, concentration(3-Hydroxypyruvate) 7e-05 to 0.01 M
Thermococcus litoralis: glyoxylate reductase (EC 1.1.1.26), gyaR (Q9C4M5). Source: A novel hyperthermophilic archaeal glyoxylate reductase from Thermococcus litoralis. Characterization, gene cloning, nucleotide sequence and expression in Escherichia coli (PMID 11532010).
  - forward direction; rate law Michaelis-Menten; pH 6.5, 50 °C; concentration(3-Hydroxypyruvate) 0 to 0.00225 M, concentration(NADH) 0.0001 M, Km(3-Hydroxypyruvate) 0.0013 M
Toxoplasma gondii: L-lactate dehydrogenase (EC 1.1.1.27). Source: The kinetic properties and sensitivities to inhibitors of lactate dehydrogenases (LDH1 and LDH2) from Toxoplasma gondii: comparisons with pLDH from Plasmodium falciparum (PMID 11704270).
  - forward direction; tissue tachyzoite; recombinant; pH 7.5, 25 °C; kcat 50 s^-1, concentration(3-Hydroxypyruvate) 0.01 M, concentration(NADH) 0.001 M, Km(3-Hydroxypyruvate) 0.00077 M, kcat/Km(3-Hydroxypyruvate) 6.667e+04 M^-1 s^-1
  - forward direction; tissue bradyzoite; recombinant; pH 7.5, 25 °C; Km(3-Hydroxypyruvate) 0.022 M, kcat/Km(3-Hydroxypyruvate) 8333 M^-1 s^-1, concentration(3-Hydroxypyruvate) 0.01 M, concentration(NADH) 0.001 M, kcat 183.3 s^-1
Zea mays: glycerate dehydrogenase (EC 1.1.1.29). Source: Identification of hydroxypyruvate and glyoxylate reductases in maize leaves (PMID 16667010).
  - forward direction; tissue leaf; rate law Substrate inhibition; pH 6.5, 22 °C; concentration(NADH) 0.0002 M, Ki(3-Hydroxypyruvate) 0.016 M, Km(3-Hydroxypyruvate) 9e-05 M, Vmax 1.767e-05 katal g^-1, concentration(3-Hydroxypyruvate) 7e-05 to 0.01 M
  - forward direction; tissue leaf; rate law Substrate inhibition; pH 6.5, 22 °C; concentration(3-Hydroxypyruvate) 7e-05 to 0.01 M, Ki(3-Hydroxypyruvate) 0.008 M, concentration(NADH) 0.0002 M, Vmax 1.203e-05 katal g^-1, Km(3-Hydroxypyruvate) 0.00013 M

Reaction: NADH + H+ + 3-Hydroxypyruvate <-> NAD+ + Glycerate (SABIO-RK)